Reaction: Substrates (SABIO-RK)
MetaNetX Reaction: MNXR107575
Rhea Reaction: 11729 11728 11731 11730
MetaCyc Reaction: CYCLOPENTANOL-DEHYDROGENASE-RXN